Metabolic switch regulates lineage plasticity and induces synthetic lethality in triple-negative breast cancer.
Source: Biofactoid, through Pathway Commons. Organism: Homo sapiens.
These relations were computed from reaction records, so a cited paper may support only one of the underlying steps.

Network:
- Found in complexes with one another: EZH2, PKM.

Genes (2): EZH2, PKM